Automatic matches of the figure's words to Homo sapiens gene names (unchecked): EGFR, CXCR4, PDGFRB, SPRY2
Automatic matches of the figure's words to Mus musculus gene names (unchecked): Egfr, Cxcr4, Pdgfrb, Spry2

Caption: Mechanisms of resistance and potential combination strategy. Acquired resistance to RTK-targeting reagents may involve 3 mechanisms: (A) through compensatory upregulation of other RTKs. It is common that inhibiting a single RTK signaling may cross activate another pathway to sustain tumor proliferation and invasion; thus, a combination of multiple TKIs will improve the therapeutic efficacy (see the text for more details); (B) through stroma-mediated soluble factor secretion. Tumor cells under treatment may select to respond to the signals from the microenvironment that are favored for survival, leading to tumor recurrence. Thus, TKIs in combination with those receptor antagonists may improve the therapeutic efficacy; (C) through hypoxia-mediated immune checkpoint activation. After anti-angiogenic therapy, the consequent hypoxic environment may upregulate immune checkpoint signaling activation in the tumor, leading to T cell exhaustion. Thus, TKIs in combination with checkpoint inhibitors may improve the therapeutic efficacy.
Paper: Receptor tyrosine kinases as druggable targets in glioblastoma: Do signaling pathways matter?. Anna Qin, et al. Neurooncol Adv. 2021 Jan-Dec;3(1):vdab133. PMC8598918, F2
Pathway figure: Receptor tyrosine kinases as druggable targets in glioblastoma: Do signaling pathways matter?
